HEXA (Beta-hexosaminidase subunit alpha, P06865, 1), Homo sapiens
============================================================

Lipid metabolism enzyme curated in SwissLipids (SLP:000001416). Curated reactions: 1.

- N-acetyl-beta-D-galactosaminyl-(1->4)-beta-D-3-sulfogalactosyl-(1->4)-beta-D-glucosyl-(11')-ceramide + H2O => N-acetyl-beta-D-galactosamine + beta-D-3-sulfogalactosyl-(1->4)-beta-D-glucosyl-(11')-ceramide [RHEA:48277]